kcnk3a (ZFIN:ZDB-GENE-040724-171)
Organism: Danio rerio
Type: Gene Ontology causal activity model

Annotated activities:
- kcnk3a acts causally upstream of or within heart contraction [PMID 24374141]